Relations of Homo sapiens CACNA1H in Comparative Toxicogenomics Database, through Pathway Commons

CACNA1H is affected by 2,3,7,8-tetrachlorodibenzodioxine [PMID 22298810]; Arsenic [PMID 25304211]; Mibefradil [PMID 9930755]; N(alpha)-methyl-L-tryptophan [PMID 31054353]; Nor-9-carboxy-delta9-THC [PMID 30521419]; aflatoxin B1 [PMID 30157460]; amiloride [PMID 9930755, 11897840]; benzo[a]pyrene [PMID 27901495]; benzo[e]pyrene [PMID 30157460]; bisphenol A [PMID 31601247]; cisplatin [PMID 27392435]; cyclosporin A [PMID 25562108]; dicrotophos [PMID 28302478]; doxorubicin [PMID 29803840]; herbimycin [PMID 18309285]; hexamethylene diisocyanate [PMID 25445006]; leflunomide [PMID 28988120]; methapyrilene [PMID 30157460]; nickel atom [PMID 9930755, 11897840]; niclosamide [PMID 36318118]; phenylarsine oxide [PMID 18309285]; rotenone [PMID 29955902]; sodium arsenite [PMID 28589171]; sunitinib [PMID 31533062]; triclosan [PMID 30510588].
CACNA1H is affected by tris(2-butoxyethyl) phosphate [PMID 29024780]; valproic acid [PMID 29154799].